Detection of poxviruses by anti-viral pattern recognition receptors (PRRs) leads to the activation of IRFs
Poxviral Targeting of Interferon Regulatory Factor Activation. Clara Lawler, et al. Viruses. 2020 Oct;12(10):1191. PMC7590177, F1

Detection of poxviruses by anti-viral pattern recognition receptors (PRRs) leads to the activation of IRFs. IRF3 phosphorylation by TBK1 and IKKε leads to its dimerization and nuclear translocation, where it associates with CBP/p300 to initiate transcription of anti-viral target genes, such as type I interferons (TI-IFNs). TRAF3 plays a central role in Toll-like receptor (TLR) signaling through generation of activating polyubiquitin chains. TLR3 sensing of dsRNA recruits TRIF, which activates TRAF3, in turn forming a complex with TBK1 and IKKε to promote IRF3 phosphorylation. The MyD88 adaptor protein associates with TLR7/8 and TLR9 is also able to activate TRAF3-mediated signaling. TLR4-associated TRAM can additionally activate this pathway through associations with TRIF. NFκB essential modulator (NEMO) is traditionally associated with NFκB activation to induce pro-inflammatory cytokine production but can also activate TBK1, thus inducing IRF3 phosphorylation. RIG-I-like receptors (RLRs) sense viral RNA and activate a common activator mitochondrial antiviral signaling protein (MAVS), leading to IRF activation. Cytosolic DNA sensing by cGAS, the RLR RIG-I (potentially via DNA Pol III-generated transcript from viral DNA) or Ku additionally activates this system, leading to IRF3 phosphorylation.

Text mining of the figure suggests these Homo sapiens genes: MTOR, CGAS, TLR9, TLR3, TLR8, TLR7, MAVS, TANK, TBKBP1, MYD88, TRAF3, TRAF6, TLR4, TBK1, IL1B, IRF3
